Organism: Pyrococcus abyssi (strain GE5 / Orsay)

Sub-pathway: cyclic 2,3-diphosphoglycerate from 2-phospho-D-glycerate
Step 1 of 2: 2-phosphoglycerate kinase, gene pgk2 (PYRAB01480), UniProt Q9V2C6, EC 2.7.2.16
  (2R)-2-phosphoglycerate + ATP = (2R)-2,3-bisphosphoglycerate + ADP + H(+) [RHEA:42408]
  Cofactors: a divalent metal cation
  Evidence for the pathway: by sequence model

Pathway: cyclic 2,3-diphosphoglycerate biosynthesis (thermoadapter biosynthesis) in Pyrococcus abyssi (strain GE5 / Orsay).
